Organism: Homo sapiens
Source: CORUM
Cell line: HEK293 cells
Purification: confocal microscopy
Reference: PMID 12446722

Subunits (2):
- PTH2R (parathyroid hormone 2 receptor): Parathyroid hormone 2 receptor
- RAMP3 (receptor activity modifying protein 3): Receptor activity-modifying protein 3

Complex: PTH2R-RAMP3 complex
Functions: plasma membrane; G protein-coupled receptor signaling pathway
